Equation: cholesterol + reduced [NADPH--hemoprotein reductase] + O2 = 7alpha-hydroxycholesterol + oxidized [NADPH--hemoprotein reductase] + H2O + H(+)
Left side:
- cholesterol: CHEBI:16113; formula C27H46O, charge 0; SMILES CC(C)CCC[C@@H](C)[C@H]1CC[C@H]2[C@@H]3CC=C4C[C@@H](O)CC[C@]4(C)[C@H]3CC[C@]12C
- reduced [NADPH--hemoprotein reductase]: GENERIC:11964; reactive part FMNH2 (CHEBI:57618)
- O2 [dioxygen]: CHEBI:15379; formula O2, charge 0; SMILES O=O
Right side:
- 7alpha-hydroxycholesterol [7α-hydroxycholesterol]: CHEBI:17500; formula C27H46O2, charge 0; SMILES CC(C)CCC[C@@H](C)[C@H]1CC[C@H]2[C@@H]3[C@H](O)C=C4C[C@@H](O)CC[C@]4(C)[C@H]3CC[C@]12C
- oxidized [NADPH--hemoprotein reductase]: GENERIC:11965; reactive part FMN (CHEBI:58210)
- H2O [water]: CHEBI:15377; formula H2O, charge 0; SMILES O
- H(+) [hydron]: CHEBI:15378; formula H, charge 1; SMILES [H+]
Reaction SMILES (left to right): [H][C@@]12C/C=C3/C[C@@H](O)CC[C@]3(C)[C@@]1([H])CC[C@@]1(C)[C@@]2([H])CC[C@]1([H])[C@H](C)CCCC(C)C.CC1=C(C)C=C2C(=C1)NC1=C(NC(=O)NC1=O)N2C[C@H](O)[C@H](O)[C@H](O)COP(=O)([O-])[O-].O=O>>[H][C@]12CC[C@@]3(C)[C@@]([H])(CC[C@]3([H])[C@H](C)CCCC(C)C)[C@]1([H])[C@H](O)/C=C1/C[C@@H](O)CC[C@@]12C.CC1=C(C)C=C2C(=C1)/N=C1/C(=O)[N-]C(=O)N=C1N2C[C@H](O)[C@H](O)[C@H](O)COP(=O)([O-])[O-].[H]O[H].[H+]
Status: approved, chemically balanced.

Enzymes curated in Swiss-Prot (6 proteins, 6 organisms):
- Homo sapiens (Human): CYP7A1 (P22680; physiological direction left-to-right; experimental; PMID:11013305, PMID:12077124, PMID:2384150)
- Rattus norvegicus (Rat): Cyp7a1 (P18125; physiological direction left-to-right; experimental; PMID:1694852, PMID:2335522)
- Cricetulus griseus (Chinese hamster) (Cricetulus barabensis griseus): CYP7A1 (P46634; by similarity)
- Mus musculus (Mouse): Cyp7a1 (Q64505; physiological direction left-to-right; by similarity)
- Oryctolagus cuniculus (Rabbit): CYP7A1 (P51542; physiological direction left-to-right; curator inference; PMID:7751825)
- Sus scrofa (Pig): CYP7A1 (O46491; physiological direction left-to-right; by similarity)

Literature: PMID:14522988, PMID:2384150, PMID:2335522, PMID:1694852, PMID:11013305, PMID:7751825

Enzyme classification: EC 1.14.14.23, cholesterol 7alpha-monooxygenase
Gene Ontology function: GO:0008123 cholesterol 7-alpha-monooxygenase activity
Cross-references: MetaCyc CHOLESTEROL-7-ALPHA-MONOOXYGENASE-RXN; KEGG R01463
Rhea entry RHEA:21812.
